# MAP3K13 (mitogen-activated protein kinase kinase kinase 13)

Organism: Homo sapiens
Source: PhosphoSitePlus kinase-substrate dataset
Notation: residue and position, then seven residues on each side, with modifiable residues in lower case

Substrates (1):
- TRIM25 (tripartite motif containing 25): S12 CPLAEELsCSICLEP (in vivo and in vitro)
